Prex2 (MGI:MGI:1923385)
GO-CAM causal activity model. Organism: Mus musculus.

Annotated activities:
- Prex2 has GTPase activator activity [sequence orthology: GO_REF:0000008]
- Prex2 has guanyl-nucleotide exchange factor activity [sequence orthology: GO_REF:0000008]
- Prex2 acts causally upstream of or within adult locomotory behavior [mutant phenotype: PMID 18334636]
- Prex2 acts causally upstream of or within phosphatidylinositol 3-kinase/protein kinase B signal transduction [mutant phenotype: PMID 24367090]
- Prex2 acts causally upstream of or within dendrite morphogenesis (occurs in Purkinje cell) [mutant phenotype: PMID 18334636]
- Prex2 acts causally upstream of or within G protein-coupled receptor signaling pathway [sequence orthology: GO_REF:0000008]
Other statements:
- Prex2 (located in plasma membrane) [direct assay: PMID 24367090]